Sterol regulatory element-binding protein cleavage-activating protein (gene SCAP, UniProt Q12770, HMDBP08576, locus 3p21.31); also called SCAP, SREBP cleavage-activating protein

Organism: Homo sapiens
Location: Golgi apparatus membrane; Cytoplasmic vesicle; Endoplasmic reticulum membrane; Multi-pass membrane protein; Multi-pass membrane protein; Multi- pass membrane protein; COPII- coated vesicle membrane
General function: Involved in unfolded protein binding
Specific function: Escort protein required for cholesterol as well as lipid homeostasis. Regulates export of the SCAP/SREBF complex from the ER upon low cholesterol. Formation of a ternary complex with INSIG at high sterol concentrations leads to masking of an ER-export signal in SCAP and retention of the complex in the ER. Low sterol concentrations trigger release of INSIG, a conformational change in the SSC domain of SCAP, unmasking of the ER export signal, recruitment into COPII-coated vesicles, transport to the Golgi complex, proteolytic cleavage of SREBF in the Golgi, release of the transcription factor fragment of SREBF from the membrane, its import into the nucleus and up-regulation of LDLR, INSIG1 and the mevalonate pathway
Domains: WD40 (PF00400)

Associated metabolites
Guanosine triphosphate

Gene Ontology
Component: cell part; membrane part; integral to membrane; intrinsic to membrane

References
PMID 14702039, PMID 15489334, PMID 18669648, PMID 12168954, PMID 17053785, PMID 16303743, PMID 8724849, PMID 10570913, PMID 15133039, PMID 19706601, PMID 10570919